adenine:H+ symporter (Probable adenine permease PurP, purP, UniProt P31466)

Organism: Escherichia coli K-12

Function:
Involved in transporter activity. High-affinity uptake of adenine.

Transport:
Adenine: Periplasmic Space => Cytosol; Hydrogen Ion: Periplasmic Space => Cytosol; transporter in Inner Membrane